Regulon: Cobalamin regulon
Species: Chloroherpeton thalassium ATCC 35110
Database: RegPrecise 3
Biological process: Cobalamin biosynthesis
Effector: Adenosylcobalamin
Regulator family: RF00174
Regulog: Cobalamin - Chlorobiales
Regulator type: RNA regulatory element
Size: 29 genes in 6 operons
Method: comparative genomics reconstruction; positions are relative to the first gene's start codon

Regulated operons:
- btuB5-Ctha_2118-btuR. Element: TTCTTTAGAAACTGT... at -405 (score 89.8). Genes: btuB5 (Ctha_2117): Outer membrane vitamin B12 receptor BtuB; Ctha_2118: Conserved hypothetical protein, putative surface protein; btuR (Ctha_2119): Cob(I)alamin adenosyltransferase (EC 2.5.1.17).
- btuB3. Element: AATTTTGAGTTTTAT... at -464 (score 80.6). Genes: btuB3 (Ctha_2210): Vitamin B12 transporter BtuB3.
- btuB6-btuN. Element: ATATCTACGCTTATT... at -415 (score 79.4). Genes: btuB6 (Ctha_1003): Outer membrane vitamin B12 receptor BtuB; btuN (Ctha_1004): Optional hypothetical component of the B12 transporter BtuN.
- nrdD-nrdG. Element: GGAAGTCCTGTGAGA... at -133 (score 18.6). Genes: nrdD (Ctha_0685): Ribonucleotide reductase of class III (anaerobic), large subunit (EC 1.17.4.2); nrdG (Ctha_0686): Ribonucleotide reductase of class III (anaerobic), activating protein (EC 1.97.1.4).
- btuF-cbiZ-PF00795-nfo-cbiM-cbiN-cbiQ-cbiO-yeeZ-bluB-cobA-cbiX-Ctha_2222-cbiL-cbiHC-Ctha_2219-Ctha_2218-cbiET. Element: GTATAATTTCCCTTC... at -227 (score 93.6). Genes: btuF (Ctha_2234): Vitamin B12 ABC transporter, B12-binding component BtuF; cbiZ (Ctha_2233): Adenosylcobinamide amidohydrolase (EC 3.5.1.90); PF00795 (Ctha_2232): Nitrilase/cyanide hydratase and apolipoprotein N-acyltransferase family protein; nfo (Ctha_2231): Endonuclease IV (EC 3.1.21.2); cbiM (Ctha_2230): Substrate-specific component CbiM of cobalt ECF transporter; cbiN (Ctha_2229): Additional substrate-specific component CbiN of cobalt ECF transporter; cbiQ (Ctha_2228): Transmembrane component CbiQ of energizing module of cobalt ECF transporter; cbiO (Ctha_2227): ATPase component CbiO of energizing module of cobalt ECF transporter; yeeZ (Ctha_2226): NAD-dependent epimerase/dehydratase; bluB (Ctha_2225): Cob(II)yrinic acid a,c-diamide reductase; cobA (Ctha_2224): Uroporphyrinogen-III methyltransferase (EC 2.1.1.107); cbiX (Ctha_2223): Sirohydrochlorin cobaltochelatase (EC 4.99.1.3); Ctha_2222: Hypothetical protein; cbiL (Ctha_2221): Cobalt-precorrin-2 C20-methyltransferase (EC 2.1.1.130); cbiHC (Ctha_2220): Cobalt-precorrin-3b C17-methyltransferase / Cobalt-precorrin-8x methylmutase (EC 5.4.1.2); Ctha_2219: Prevent-host-death family protein; Ctha_2218: Conserved hypothetical protein; cbiET (Ctha_2217): Cobalt-precorrin-6y C5-methyltransferase (EC 2.1.1.-) / Cobalt-precorrin-6y C15-methyltransferase [decarboxylating] (EC 2.1.1.-).
- btuF-btuC-btuD. Element: AAATAACGGCCTGTT... at -235 (score 94.4). Genes: btuF (Ctha_2451): Vitamin B12 ABC transporter, B12-binding component BtuF; btuC (Ctha_2450): Vitamin B12 ABC transporter, permease component BtuC; btuD (Ctha_2449): Vitamin B12 ABC transporter, ATPase component BtuD.
